NBPF22P: innate immunity interactions
Curated in InnateDB. Organism: Homo sapiens.

AQP1 interacts with NBPF22P (physical association). two hybrid, PMID 25416956